Relations of Homo sapiens ELP5 in Comparative Toxicogenomics Database, through Pathway Commons

ELP5 is affected by Arsenic Trioxide [PMID 22521957]; Resveratrol [PMID 19167446]; acrolein [PMID 32699268]; all-trans-retinoic acid [PMID 33167477]; alpha-pinene [PMID 32699268]; aristolochic acid A [PMID 33212167]; bortezomib [PMID 20977926]; cadmium atom [PMID 35301059]; cobalt dichloride [PMID 19376846]; coumestrol [PMID 19167446]; doxorubicin [PMID 29803840]; ivermectin [PMID 32959892]; leflunomide [PMID 28988120]; ozone [PMID 32699268]; testosterone enanthate [PMID 17440010]; valproic acid [PMID 23179753, 24935251, 25979313, 27188386, 29154799]; volatile organic compound [PMID 32699268].